Data on one enzyme class from the literature (BRENDA) (part 19 of 26)
Reaction: a 2'-deoxyribonucleoside 5'-triphosphate + DNAn = diphosphate + DNAn+1
Natural substrates and products in Pyrococcus abyssi: deoxynucleoside triphosphate + DNAn -> diphosphate + DNAn+1 (PabPolD might play an important role in DNA replication likely together with PabpolB, suggesting that archaea require two DNA polymerases at the replication fork) [Henneke 2005]
Substrates and products in Pyrococcus abyssi: deoxynucleoside triphosphate + DNAn -> diphosphate + DNAn+1 (polB and polD preferentially insert dAMP opposite an apurinic/apyrimidinic site, albeit inefficiently) [Palud 2008]; primer ssM13 DNA is the preferred substrate [Gueguen 2001]; poly(dA)/oligo(dT)x + n dTTP -> poly(dA)/oligo(dT)x+n + n diphosphate (preferred substrate) [Gueguen 2001]; deoxynucleoside triphosphate + DNAn -> diphosphate + DNAn+1 (PCR performance and fidelity parameters are highest in the presence of 20 mM Tris-HCl, pH 9.0, 1.5 mM MgSO4, 25 mM KCl, 10 mM (NH4)2SO4 and 40 microM of each dNTP. Under these conditions, the error rate is 0.66.10(-6) mutations/nucleotide/duplication) [Dietrich 2002]; deoxynucleoside triphosphate + DNAn -> diphosphate + DNAn+1 (both DNA polymerase D and DNA polymerases B are DNA polymerizing enzymes exclusively. DNA polymerase D has a preference for a primed template. DNA polymerase D is a primer-directed DNA polymerase independently of the primer composition whereas DNA polymerase B behaves as an exclusively DNA primer-directed DNA polymerase. Proliferating cell nuclear antigen is required for DNA polymerases D to perform efficient DNA synthesis but not DNA polymerases B. DNA polymerase D, but not DNA polymerase B, contains strand displacement activity. In the presence of PabPCNA, however, both DNA polymerases D and B show strand displacement activity. Direct interaction between DNA polymerase D and proliferating cell nuclear antigen is DNA-dependent) [Henneke 2005]; DNA polymerase switching mechanism by which PabPol B displaces PabPol D from proliferating cell nuclear antigen on the DNA duplex [Rouillon 2007]; DNA polymerases PolB and PolD slip in vitro on a template that consists of single-stranded DNA (ssDNA) with a hairpin structure flanked by short direct repeats. Pyrococcus abyssi proliferating cell nuclear antigen increases replication fidelity of this template [Castillo-Lizardo 2014]
Metals and ions in Pyrococcus abyssi: KCl (optimal concentration: 40 mM) [Gueguen 2001]; KCl (optimal concentration: 50-80 mM) [Gueguen 2001]; Mg2+ (optimal concentration: 3 mM) [Gueguen 2001]; Mg2+ (oprtimal concentration: 15-20 mM) [Gueguen 2001]; Mg2+ (varying magnesium concentration affects both slippage and overall DNA synthesisof DNA polymerase PolB and PolD. There is almost no synthesis by PolB, PolD or their exo-forms at low magnesium concentrations (0.10.5 mM). Synthesis is also inhibited at 1520 mM. Parental molecules are readily detectable together with heteroduplex molecules at low to medium magnesium concentrations (15 mM)) [Castillo-Lizardo 2014]
Inhibitors (-) in Pyrococcus abyssi: aphidicolin [Gueguen 2001]; no inhibition by 0.1 mM aphidicolin [Gueguen 2001]
Function in Pyrococcus abyssi: physiological function (DNA polymerases have abortive DNA synthesis upon encountering apurinic/apyrimidinic sites. Under running start conditions, polB can incorporate in front of the damage and even replicate to the full-length oligonucleotides containing a specific apurinic/apyrimidinic site, but only when present at a molar excess. Conversely, bypassing activity of polD is strictly inhibited) [Palud 2008]
Variants in Pyrococcus abyssi: the (G)-PYF box is located in a hydrophobic region close to the active site. The (G)-PYF box mutants exhibit altered DNA binding properties. In addition, the thermal stability of all mutants is reduced compared to that of wild type, and this effect could be attributed to increased exposure of the hydrophobic region [Castrec 2010]
Subunits in Pyrococcus abyssi: x * 90000, SDS-PAGE [Gueguen 2001]; x * 68100 (polB) + x * 139700 (polc), calculated from sequence [Gueguen 2001]; x * 90000 (polB) + x * 140000 (polC), SDS-PAGE [Gueguen 2001]
Molecular weight in Pyrococcus abyssi: 68100 Da (x * 68100 (polB) + x * 139700 (polc), calculated from sequence) [Gueguen 2001]; 90000 Da (x * 90000, SDS-PAGE) [Gueguen 2001]; 90000 Da (x * 90000 (polB) + x * 140000 (polC), SDS-PAGE) [Gueguen 2001]; 139700 Da (x * 68100 (polB) + x * 139700 (polc), calculated from sequence) [Gueguen 2001]; 140000 Da (x * 90000 (polB) + x * 140000 (polC), SDS-PAGE) [Gueguen 2001]
pH optimum in Pyrococcus abyssi: 6.5 (potassium phosphate buffer) [Gueguen 2001]; 8.5-9 (glycine/NaOH buffer) [Gueguen 2001]
pH range in Pyrococcus abyssi: 6-7.5 (pH 6.5: about 65% of maximal activity, pH 9.2: about 20% of maximal activity, potassium phosphate buffer) [Gueguen 2001]
Temperature optimum in Pyrococcus abyssi: the optimal temperature for polymerase activity could not be measured because activated DNA is not stable above 75°C [Gueguen 2001]
Thermal stability in Pyrococcus abyssi: 100 °C (half-life: 5 h) [Dietrich 2002]; the (G)-PYF box motif mediates intersubunit interactions, which may be crucial for the thermostability of the enzyme [Castrec 2010]
Cloning in Pyrococcus abyssi: expressed in Escherichia coli [Dietrich 2002]
Reaction and mechanism in Gallus gallus: a 2'-deoxyribonucleoside 5'-triphosphate + DNAn = diphosphate + DNAn+1 (mechanism) [Wang 1991]
Natural substrates and products in Gallus gallus: deoxynucleoside triphosphate + DNAn -> diphosphate + DNAn+1 (overview: physiological roles in replication and in DNA repair synthesis) [Wang 1991]; deoxynucleoside triphosphate + DNAn -> diphosphate + DNAn+1 (DNA polymerase gamma: required for mitochondrial DNA replication but encoded in the nucleus) [Wang 1991]; deoxynucleoside triphosphate + DNAn -> diphosphate + DNAn+1 [Weissbach 1981, Makarova 2008]
Substrates and products in Gallus gallus: deoxynucleoside triphosphate + DNAn -> diphosphate + DNAn+1 (DNA substrate: gapped duplex or single-stranded 5'-ends smaller than 100 nucleotides, pol I, pol II and pol III) [Wang 1991]; deoxynucleoside triphosphate + DNAn -> diphosphate + DNAn+1 (beta-polymerase can copy a synthetic ribohomopolymer such as (A)n*(dT)12 as well as the corresponding deoxyribohomopolymer (dA)n*(dT)12 or activated DNA, alpha-polymerase utilizes the deoxyribohomopolymer (dA)n*dT12-18 eight times better than (A)n*dT12) [Weissbach 1981]
Metals and ions in Gallus gallus: Mg2+ [Wang 1991]; K+ (optimal concentration: 0.22 mM, DNA polymerase gamma) [Weissbach 1981]; Mg2+ (stimulates at 12 mM, DNA polymerase gamma) [Weissbach 1981]; Mn2+ (stimulates at 0.5-0.6 mM, 5fold more effective than optimal Mg2+ concentration) [Weissbach 1981]
Activators (+) in Gallus gallus: proliferating cell nuclear antigen (PCNA, specific auxiliary factor stimulating DNA polymerase delta) [Wang 1991]; Replication factor A (RF-A, multisubunit single-stranded DNA-binding protein, functions as an auxiliary protein for both polymerases alpha and delta, required for initiation and elongation stages of in vitro SV40 DNA replication) [Wang 1991]; Replication factor C (RF-C, multisubunit protein complex with primer/template binding and DNA-dependent ATPase activity, has a profound effect on leading-strand DNA synthesis) [Wang 1991]
Inhibitors (-) in Gallus gallus: 2-(p-n-Butylanilino)-2'-deoxyadenosine 5'-triphosphate (DNA polymerase alpha) [Wang 1991]; aphidicolin (DNA polymerase alpha; DNA polymerase delta; DNA polymerase epsilon) [Wang 1991]; Carbonyldiphosphonate (DNA polymerase delta; no inhibition of polymerase alpha) [Wang 1991]; Dideoxynucleoside 5'-triphosphate (DNA polymerase beta) [Wang 1991]; no inhibition by dideoxynucleoside 5'-triphosphate; no inhibition of DNA polymerase beta and gamma by aphidicolin; no inhibition of DNA polymerase beta by N-ethylmaleimide; no inhibition of DNA polymerase beta, gamma, delta, epsilon by 2-(p-n-butylanilino)-2'-deoxyadenosine 5'-triphosphate; no inhibition of polymerase alpha and delta by dideoxynucleoside 5'-triphosphate [Wang 1991]; N-ethylmaleimide (DNA polymerase alpha, gamma, delta) [Wang 1991]; aphidicolin [Weissbach 1981]; Dideoxynucleoside 5'-triphosphate [Weissbach 1981]; N-ethylmaleimide (polymerase gamma) [Weissbach 1981]
Specific activity in Gallus gallus: 5.83 µmol/min/mg (polymerase gamma) [Weissbach 1981]
Localisation in Gallus gallus: nucleus (DNA polymerase gamma) [Weissbach 1981]
Source tissue in Gallus gallus: embryo [Weissbach 1981]; brain [Makarova 2008]; heart [Makarova 2008]; kidney [Makarova 2008]; liver [Makarova 2008]; lung [Makarova 2008]; ovary [Makarova 2008]; testis [Makarova 2008]
Subunits in Gallus gallus: monomer [Wang 1991]; tetramer (4 * 47000, heterotetramer, DNA polymerase gamma) [Wang 1991, Weissbach 1981]
Molecular weight in Gallus gallus: 40000 Da (vertebrates, DNA polymerase beta) [Wang 1991]; 47000 Da (4 * 47000, heterotetramer, DNA polymerase gamma) [Wang 1991, Weissbach 1981]; 180000 Da (DNA polymerase gamma, gel filtration and sedimentation experiments) [Weissbach 1981]
pH optimum in Gallus gallus: 8.5-9 (DNA polymerase gamma) [Weissbach 1981]
Temperature optimum in Gallus gallus: 37 °C [Makarova 2008]
Purification in Gallus gallus: DNA polymerase gamma [Weissbach 1981]
Reaction and mechanism in Bacillus subtilis: a 2'-deoxyribonucleoside 5'-triphosphate + DNAn = diphosphate + DNAn+1 (mechanism) [Kornberg 1974a]
Natural substrates and products in Bacillus subtilis: deoxynucleoside triphosphate + DNAn -> diphosphate + DNAn+1 (physiological role of pol I and pol III) [Kornberg 1974a]; deoxynucleoside triphosphate + DNAn -> diphosphate + DNAn+1 (polymerase I plays a role in repair of chromosomal damage) [Gass 1974]; deoxynucleoside triphosphate + DNAn -> diphosphate + DNAn+1 (polymerase III is necessary for DNA replication) [Gass 1974]; deoxynucleoside triphosphate + DNAn -> diphosphate + DNAn+1 [Falaschi 1966]
Substrates and products in Bacillus subtilis: deoxynucleoside triphosphate + DNAn -> diphosphate + DNAn+1 (no exonuclease 5'--3' activity: pol II) [Kornberg 1974a]; deoxynucleoside triphosphate + DNAn -> diphosphate + DNAn+1 (can initiate polymer synthesis de novo, pol I) [Kornberg 1974a]; deoxynucleoside triphosphate + DNAn -> diphosphate + DNAn+1 (catalyzes DNA-template-directed extension of the 3'-end of a DNA strand by one nucleotide at a time, cannot initiate a chain de novo, requires a primer which may be DNA or RNA) [Kornberg 1974a]; deoxynucleoside triphosphate + DNAn -> diphosphate + DNAn+1 (nicked duplex is no substrate of polymerase I) [Kornberg 1974a]; deoxynucleoside triphosphate + DNAn -> diphosphate + DNAn+1 (nicked duplex, as poly d(A-T), pol I) [Kornberg 1974a]; deoxynucleoside triphosphate + DNAn -> diphosphate + DNAn+1 (template specificity polymerase I, II and III) [Gass 1974]; deoxynucleoside triphosphate + DNAn -> diphosphate + DNAn+1 [Berdis 2009]; a 2'-deoxyribonucleoside 5'-triphosphate + DNAn -> diphosphate + DNAn+1 [Burke 2018]
Inhibitors (-) in Bacillus subtilis: Ara-CTP (no inhibition of pol I and III) [Kornberg 1974a]; hydroxyphenylazouracil (inhibits only polymerase III) [Kornberg 1974a, Gass 1974]; SH-blocking agents (pol II and III) [Kornberg 1974a]; 4-chloromercuribenzoic acid [Gass 1974]; Ara-CTP (polymerase II and III) [Gass 1974]; KCl [Gass 1974]; no inhibition of polymerase I by ara-CTP [Gass 1974]; N-ethylmaleimide (polymerase I and II; polymerase III) [Gass 1974]; single-stranded DNA [Gass 1974]
Ki in Bacillus subtilis: 0.001 mM for hydroxyphenylazouracil (pH 7.5, 37°C) [Gass 1974]
Specific activity in Bacillus subtilis: 0.042 µmol/min/mg (polymerase III) [Gass 1974]; 0.4 µmol/min/mg (polymerase II) [Gass 1974]; 0.083 µmol/min/mg [Falaschi 1966]
Source tissue in Bacillus subtilis: spore [Falaschi 1966]
Molecular weight in Bacillus subtilis: 115000 Da (polymerase I) [Kornberg 1974a]
Thermal stability in Bacillus subtilis: heat stability of polymerase I, II and III [Gass 1974]
Stability in Bacillus subtilis: unstable in solutions with low ionic strength, glycerol and bovine serum albumin stabilize [Gass 1974]; unstable in solutions with low ionic strength [Falaschi 1966]
Storage in Bacillus subtilis: -60°C, stable for 60 days [Gass 1974]; 0°C, 3 weeks stable in 0.5 M potassium phosphate, 2 M ammonium sulfate or 4 M NaCl [Gass 1974]; 0°C, 90% loss of activity in 4 h, 0.05 M potassium phosphate, more stable in solutions with higher ionic strength [Falaschi 1966]
Purification in Bacillus subtilis: polymerase I, II and III [Gass 1974]; partial [Falaschi 1966]
Application in Bacillus subtilis: biotechnology (DNA polymerase plays prominent roles in numerous biotechnologies. The use of diphosphate substrates has the potential to make practical the incorporation of expensive analogs, such as isotopically labeled or chemically modified nucleotides, eliminating the need for challenging triphosphate syntheses. This feature of DNA polymerases may also provide a method for detecting nucleotides used in high-throughput DNA sequencing) [Burke 2018]
Natural substrates and products in Thermotoga petrophila: deoxynucleoside triphosphate + DNAn -> diphosphate + DNAn+1 [Yasukawa 2012, Sano 2012]; only the enzyme mutant T326A/L324A/Q384A/F388A/m4008A/Y438A shows RNA-dependent DNA polymerase activity, EC 2.7..7.49 [Yasukawa 2012]; DNA-dependent DNA polymerase commonly accepts DNA and dNTP and excludes RNA and rNTP, but some enzyme mutants also show RNA-dependent DNA polymerase activity as reverse transcriptases, overview. Reverse transcriptase is the enzyme that catalyzes DNA polymerization using RNA as a template, i.e. RNA-dependent DNA polymerase, see for EC 2.7.7.49 [Sano 2012]
Substrates and products in Thermotoga petrophila: dTTP + DNAn -> diphosphate + DNAn+1 (incorporation of dTTP into poly(rA)-p(dT)45) [Yasukawa 2012]; only the enzyme mutant T326A/L324A/Q384A/F388A/m4008A/Y438A shows RNA-dependent DNA polymerase activity, no activity with the wild-type enzyme [Yasukawa 2012]
Metals and ions in Thermotoga petrophila: Mg2+ (required) [Sano 2012]
Inhibitors (-) in Thermotoga petrophila: high concentrations of DNA-primed RNA template decrease the efficiency of cDNA synthesis with bacterial family A DNA polymerases [Yasukawa 2012]; poly(rA)-p(dT)45 (inhibitory effect towards the reverse transcriptase activity of K4polL329A) [Yasukawa 2012]
KM in Thermotoga petrophila: the reaction rate of K4polL329A exhibits a saturated profile of the Michaelis-Menten kinetics for dTTP concentrations but a substrate inhibition profile for poly(rA)-p(dT)45 concentrations [Yasukawa 2012]; 0.28 mM for dTTP (pH 8.2, 50°C, recombinant enzyme mutant K4polL329A) [Yasukawa 2012]
kcat in Thermotoga petrophila: 1.7 s-1 for dTTP (pH 8.2, 50°C, recombinant enzyme mutant K4polL329A) [Yasukawa 2012]
Specific activity in Thermotoga petrophila: quantitative analysis of DNA- and RNA-dependent DNA polymerase activity of enzyme mutants, overview [Sano 2012]
Function in Thermotoga petrophila: evolution (the enzyme belongs to the DNA polymerase family A) [Yasukawa 2012]; nine residues, Tyr326, Leu329, Gln384, Lys387, Phe388, Met408, Asn422, Tyr438, and Phe451, are predicted to be involved in DNA/RNA distinction [Yasukawa 2012]; evolution (K4PolI is a family A DNA polymerase, phylogenetic tree) [Sano 2012]; structure modeling of K4 polymerase, overview [Sano 2012]
Variants in Thermotoga petrophila: L329A (site-directed mutagenesis) [Yasukawa 2012]; F388A (site-directed mutagenesis, the mutant exhibits DNA-dependent and RNA-dependent DNA polymerase activities, while the wild-type enzyme is a DNA-depedent DNA polymerase) [Sano 2012]; L329A (site-directed mutagenesis, the mutant exhibits DNA-dependent and RNA-dependent DNA polymerase activities, while the wild-type enzyme is a DNA-depedent DNA polymerase) [Sano 2012]; L329A/Q384A (site-directed mutagenesis, the mutant exhibits DNA-dependent and RNA-dependent DNA polymerase activities, while the wild-type enzyme is a DNA-depedent DNA polymerase) [Sano 2012]; L329A/Y438A (site-directed mutagenesis, the mutant exhibits DNA-dependent and RNA-dependent DNA polymerase activities, while the wild-type enzyme is a DNA-depedent DNA polymerase) [Sano 2012]; M408A (site-directed mutagenesis, the mutant exhibits DNA-dependent and RNA-dependent DNA polymerase activities, while the wild-type enzyme is a DNA-depedent DNA polymerase) [Sano 2012]; Q384A (site-directed mutagenesis, the mutant exhibits DNA-dependent and RNA-dependent DNA polymerase activities, while the wild-type enzyme is a DNA-depedent DNA polymerase) [Sano 2012]; Q384A/Y438A (site-directed mutagenesis, the mutant exhibits DNA-dependent and RNA-dependent DNA polymerase activities, while the wild-type enzyme is a DNA-depedent DNA polymerase) [Sano 2012]; T326A (site-directed mutagenesis, the mutant exhibits DNA-dependent and RNA-dependent DNA polymerase activities, while the wild-type enzyme is a DNA-depedent DNA polymerase) [Sano 2012]; Y438A (site-directed mutagenesis, the mutant exhibits DNA-dependent and RNA-dependent DNA polymerase activities, while the wild-type enzyme is a DNA-depedent DNA polymerase) [Sano 2012]
Subunits in Thermotoga petrophila: structure modeling of K4 polymerase, overview [Sano 2012]
pH optimum in Thermotoga petrophila: 8.2 (assay at) [Yasukawa 2012]; 8-8.2 (assay at) [Sano 2012]
Temperature optimum in Thermotoga petrophila: 50 °C (assay at) [Yasukawa 2012]
Temperature range in Thermotoga petrophila: 37-65 °C (optimum above) [Yasukawa 2012]
Cloning in Thermotoga petrophila: expression of soluble mutant L329A in Escherichia coli strain BL21(DE3) codon plus [Yasukawa 2012]; phylogenetic tree, expression of K4PolI in Escherichia coli [Sano 2012]
Purification in Thermotoga petrophila: recombinant soluble mutant L329A from Escherichia coli strain BL21(DE3) codon plus partially by heat treatment at 85°C for 30 min [Yasukawa 2012]; recombinant K4PolI from Escherichia coli [Sano 2012]
Natural substrates and products in Thermococcus kodakarensis: deoxynucleoside triphosphate + DNAn -> diphosphate + DNAn+1 [Takagi 1997]; a 2'-deoxyribonucleoside 5'-triphosphate + DNAn -> diphosphate + DNAn+1 [Cahova 2016]
Substrates and products in Thermococcus kodakarensis: deoxynucleoside triphosphate + DNAn -> diphosphate + DNAn+1 (the DNA polymerase also shows 3'-5' exonuclease activity. The 3'5' exonuclease activity of the DNA polymerase is important for DNA elongation with high fidelity) [Nishioka 2001]; a 2'-deoxyribonucleoside 5'-triphosphate + DNAn -> diphosphate + DNAn+1 (systematic study of competition PEX experiments with a series of 7-substituted 7-deazapurine and 5-substituted pyrimidine dNTPs bearing substituents of varying bulkiness in the presence of their natural counterparts (unmodified dNTPs). Most of these modified dNRTP's are good to excellent substrates for Bst and KOD XL polymerases and still moderate to good substrates for Pwo and Vent(exo-) polymerases. 7-Deazapurine dNTPs bearing p-electron-containing substituents (ethynyl and phenyl, as well as 7-vinyl-7-deazaadenine) are generally better substrates of Bst polymerase than natural dATP or dGTP, respectively. The corresponding 5-substituted cytosine dNTPs (dCRTP) are comparable to dCTP, whereas the 5-substituted uracil dURTPs are generally worse substrates than TTP. The measured kinetic parameters follow the same trend and confirm that 7-phenyl-7-deazapurine dNTPs have higher affinity to the active site of the polymerase than their natural counterparts) [Cahova 2016]
Metals and ions in Thermococcus kodakarensis: Co2+ (activates) [Yamashita 2017]; Mg2+ (1.5-2 mM, optimal activity) [Yamashita 2017]; Mn2+ (activates) [Yamashita 2017]
Variants in Thermococcus kodakarensis: N210D (the mutant enzyme shows very weak 3'-5'-exonuclease activity compared to the wild-type enzyme (0.1%). No significant difference in DNA polymerase activity as compared with that of the wild-type enzyme. Mutation frequency in PCR becomes higher as 3'5' exonuclease activity decreases) [Nishioka 2001]; Y311F (the mutant enzyme shows very weak 3'-5'-exonuclease activity compared to the wild-type enzyme (0.01%). No significant difference in DNA polymerase activity as compared with that of the wild-type enzyme) [Nishioka 2001]
Subunits in Thermococcus kodakarensis: x * 90000, SDS-PAGE [Hashimoto 1999]
Molecular weight in Thermococcus kodakarensis: 90000 Da (x * 90000, SDS-PAGE) [Hashimoto 1999]
pH optimum in Thermococcus kodakarensis: 6.5 [Takagi 1997]; 7.5 (DNA polymerase assay at) [Nishioka 2001]; 8 (3'-5' exonuclease assay at) [Nishioka 2001]; 8.5 [Yamashita 2017]
Temperature optimum in Thermococcus kodakarensis: 75 °C [Takagi 1997, Yamashita 2017]; 73 °C (optimal temperature for an equimolar dNTP pool is 72.5°C. The optimum temperature shifts to lower temperatures when the dNTP pool composition is biased) [Griep 2006]; 75 °C (3'-5' exonuclease assay at) [Nishioka 2001]; 75 °C (DNA polymerase assay at) [Nishioka 2001]
Thermal stability in Thermococcus kodakarensis: 95 °C (50% loss of activity after 12 h) [Takagi 1997]; 100 °C (50% loss of activity after 3 h) [Takagi 1997]
Crystal structure in Thermococcus kodakarensis: hanging drop vapor diffusion technique [Hashimoto 1999]; hanging drop method. The Thumb domain of DNA polymerase shows an opened conformation. The fingers subdomain possesses many basic residues at the side of the polymerase active site. The residues are considered to be accessible to the incoming dNTP by electrostatic interaction. A beta-hairpin motif (residues 242-249) extends from the exonuclease domain as seen in the editing complex of the RB69 DNA polymerase from bacteriophage RB69. Many arginine residues are located at the forked-point (the junction of the template-binding and editing clefts) of KOD DNA polymerase, suggesting that the basic environment is suitable for partitioning of the primer and template DNA duplex and for stabilizing the partially melted DNA structure in the high-temperature environments [Hashimoto 2001]
Cloning in Thermococcus kodakarensis: overexpression in Escherichia coli [Hashimoto 1999]; expression in Escherichia coli [Hashimoto 2001]; silkworm-baculovirus expression vector system [Yamashita 2017]
Application in Thermococcus kodakarensis: biotechnology (thermostable polymerase used in PCR) [Takagi 1997]; molecular biology (thermostable polymerase used in PCR) [Takagi 1997]; molecular biology (long and accurate PCR can be achieved with a mixture of wild type DNA polymerase from Thermococcus kodakaraensis and its exonuclease deficient mutant enzyme N210D is utilized (at the ratio of 1:40)) [Nishioka 2001]; synthesis (the very good competition of 7-substituted 7-deazapurine dNTPs, and still reasonably good activity of 5-substituted pyrimidine dNTPs, in the presence of their natural counterparts is very encouraging for further development of methods of polymerase synthesis of modified DNA and for possible in cellulo and even in vivo applications if satisfactory delivery of modified dNTPs will be solved) [Cahova 2016]
Natural substrates and products in Geobacillus anatolicus: deoxynucleoside triphosphate + DNAn -> diphosphate + DNAn+1 [Caglayan 2012]
Substrates and products in Geobacillus anatolicus: dATP + DNAn -> diphosphate + DNAn+1 (with labeled 20/33-mer primer-template duplex DNA) [Caglayan 2012]; deoxxynucleoside triphosphate + DNAn -> diphosphate + DNAn+1 (the phosphoryl transfer step may be rate limiting for the non-cognate nucleotide incorporation by the enzyme) [Caglayan 2012]; dTTP + DNAn -> diphosphate + DNAn+1 (with labeled 20/33-mer primer-template duplex DNA) [Caglayan 2012]
Metals and ions in Geobacillus anatolicus: Mg2+ (required) [Caglayan 2012]
KM in Geobacillus anatolicus: in pre-steady-state kinetic measurements, when temperature is raised from 22°C to 50°C, the rate (kpol) for cognate dTTP and non-cognate dATP nucleotide incorporations increases 6 and 4fold, respectively, whereas the Kd for both nucleotide incorporations changes only slightly. Single turnover kinetics [Caglayan 2012]; 0.0314 mM for dTTP (pH 8.0, 22°C, recombinant enzyme) [Caglayan 2012]; 0.253 mM for dATP (pH 8.0, 37°C, recombinant enzyme) [Caglayan 2012]; 0.274 mM for dATP (pH 8.0, 50°C, recombinant enzyme) [Caglayan 2012]; 0.316 mM for dTTP (pH 8.0, 22°C, recombinant enzyme) [Caglayan 2012]; 38.1 mM for dTTP (pH 8.0, 37°C, recombinant enzyme) [Caglayan 2012]; 47.4 mM for dTTP (pH 8.0, 50°C, recombinant enzyme) [Caglayan 2012]
kcat in Geobacillus anatolicus: 0.096 s-1 for dTTP (pH 8.0, 22°C, recombinant enzyme) [Caglayan 2012]; 0.185 s-1 for dATP (pH 8.0, 37°C, recombinant enzyme) [Caglayan 2012]; 0.4 s-1 for dATP (pH 8.0, 50°C, recombinant enzyme) [Caglayan 2012]; 25.8 s-1 for dTTP (pH 8.0, 22°C, recombinant enzyme) [Caglayan 2012]; 75.6 s-1 for dTTP (pH 8.0, 37°C, recombinant enzyme) [Caglayan 2012]; 175 s-1 for dTTP (pH 8.0, 50°C, recombinant enzyme) [Caglayan 2012]
kcat/KM in Geobacillus anatolicus: 0.304 mM-1 s-1 for dTTP (pH 8.0, 22°C, recombinant enzyme) [Caglayan 2012]; 0.731 mM-1 s-1 for dATP (pH 8.0, 37°C, recombinant enzyme) [Caglayan 2012]; 1.46 mM-1 s-1 for dATP (pH 8.0, 50°C, recombinant enzyme) [Caglayan 2012]; 821.7 mM-1 s-1 for dTTP (pH 8.0, 22°C, recombinant enzyme) [Caglayan 2012]; 1984 mM-1 s-1 for dTTP (pH 8.0, 37°C, recombinant enzyme) [Caglayan 2012]; 3692 mM-1 s-1 for dTTP (pH 8.0, 50°C, recombinant enzyme) [Caglayan 2012]
Function in Geobacillus anatolicus: the error frequency of the enzyme does not change significantly when the temperature is raised from 22°C to 72°C [Caglayan 2012]
Variants in Geobacillus anatolicus: D424A (a proofreading deficient mutant of the Klenow fragment) [Caglayan 2012]
pH optimum in Geobacillus anatolicus: 8 (assay at) [Caglayan 2012]
Temperature optimum in Geobacillus anatolicus: 22-50 °C (assay at) [Caglayan 2012]
Temperature range in Geobacillus anatolicus: 22-72 °C (activity range, the error frequency of the enzyme does not change significantly when the temperature is raised from 22°C to 72°C) [Caglayan 2012]
Cloning in Geobacillus anatolicus: gene polA, Klenow-like DNA polymerase I, DNA and amino acid sequence determination and analysis, expression of His-tagged protein in Escherichia coli strain JM109(DE3) [Caglayan 2012]
Purification in Geobacillus anatolicus: recombinant His-tagged Klenow-like DNA polymerase I from Escherichia coli strain JM109(DE3) by nickel affinity chromatography and heat treatment at 80°C for 30 min [Caglayan 2012]

Enzyme: EC 2.7.7.7: DNA-directed DNA polymerase.
Protein in Pyrococcus abyssi: studied in [Palud 2008, Dietrich 2002, Henneke 2005, Rouillon 2007, Castrec 2010, Castillo-Lizardo 2014]; polI (P0CL76), polB (Q9V2F3), polC (Q9V2F4) (polB (Q9V2F3), polC (Q9V2F4): small subunit polB: Q9V2F3, large subunit polC: Q9V2F4) [Gueguen 2001]
Names used in Pyrococcus abyssi: DNA polymerase [Palud 2008]; PolB (replicative DNA polymerase) [Palud 2008]; polD (replicative DNA polymerase) [Palud 2008]; DNA polymerase I [Gueguen 2001]; DNA polymerase II [Gueguen 2001]; Pol I [Gueguen 2001]; Pol II [Gueguen 2001]; DNA polymerases B [Henneke 2005]; DNA polymerases D [Henneke 2005]; PabpolB [Henneke 2005]; PabpolD [Henneke 2005]; PabPol D [Rouillon 2007, Castrec 2010]; Pol B [Rouillon 2007]; DNA polymerase D [Castrec 2010]
Protein in Gallus gallus: 5 cellular DNA template-dependent DNA polymerases are encoded by distinct genes: polymerase alpha, i.e. pol I, polymerase beta, only in vertebrates, polymerase gamma, required for mitochondrial DNA replication but encoded in the nucleus, polymerase delta, enzymes in mammalian cell contain tightly associated 3'-5'-exonuclease activities, 2 forms: proliferating cell nuclear antigen-dependent and a proliferating cell nuclear antigen-independent, also called DNA polymerase delta II, now named DNA polymerase epsilon, polymerase epsilon, tightly associated 3'-5'-exonuclease activity, formerly named DNA polymerase delta II [Wang 1991]; studied in [Weissbach 1981, Makarova 2008]
Names used in Gallus gallus: DNA polymerase iota [Makarova 2008]; pol iota [Makarova 2008]
Protein in Bacillus subtilis: studied in [Kornberg 1974a, Gass 1974, Falaschi 1966, Berdis 2009]; polX (P94544) [Burke 2018]
Names used in Bacillus subtilis: DNA polymerase [Berdis 2009]; Pol [Berdis 2009]
Protein in Thermotoga petrophila: studied in [Yasukawa 2012]; polI (E2RWL8) [Sano 2012]
Names used in Thermotoga petrophila: K4pol [Yasukawa 2012]; K4 polymerase [Sano 2012]; K4PolI [Sano 2012]
Protein in Thermococcus kodakarensis: pol (P77933) [Takagi 1997, Hashimoto 2001, Nishioka 2001, Yamashita 2017]; studied in [Griep 2006, Hashimoto 1999, Cahova 2016]
Names used in Thermococcus kodakarensis: beta type DNA polymerase [Griep 2006]; DNA polymerase pyrococcus kodakaraensis [Griep 2006]; KDO XL DNA polymerase [Cahova 2016]; KOD DNA polymerases [Yamashita 2017]; Tkod-Pol [Yamashita 2017]
Protein in Geobacillus anatolicus: studied in [Caglayan 2012]
Names used in Geobacillus anatolicus: DNA polymerase I [Caglayan 2012]; Klenow-like DNA polymerase I [Caglayan 2012]; polI [Caglayan 2012]

References:
[Wang 1991] Wang, T.S.F. Eukaryotic DNA polymerases (1991), Annu. Rev. Biochem., 60, 513-552.
[Kornberg 1974a] Kornberg, T.; Kornberg, A. Bacterial DNA polymerases (1974), The Enzymes,3rd Ed. (Boyer,P. D. ,ed. ), 10, 119-144.
[Weissbach 1981] Weissbach, A. Cellular and viral-induced eukaryotic polymerases (1981), The Enzymes,3rd Ed. (Boyer,P. D. ,ed. ), 14, 67-86.
[Gass 1974] Gass, K.B.; Cozzarelli, N.R. Bacillus subtilis DNA polymerases (1974), Methods Enzymol., 29, 27-38.
[Falaschi 1966] Falaschi, A.; Kornberg, A. Biochemical studies of bacterial sporulation. II. Deoxyribonucleic acid polymerase in spores of Bacillus subtilis (1966), J. Biol. Chem., 241, 1478-1482.
[Takagi 1997] Takagi, M.; Nishioka, M.; Kakihara, H.; Kitabayashi, M.; Inoue, H.; Kawakami, B.; Oka, M.; Imanaka, T. Characterization of DNA polymerase from sp. strain KOD1 and its application to PCR (1997), Appl. Environ. Microbiol., 63, 4504-4510.
[Griep 2006] Griep, M.A.; Kotera, C.A.; Nelson, R.M.; Viljoen, H.J. Kinetics of the DNA polymerase pyrococcus kodakaraensis (2006), Chem. Eng. Sci., 61, 3885-3892.
[Makarova 2008] Makarova, A.V.; Tarantul, V.Z.; Gening, L.V. Evolution of DNA polymerase iota structure and function in eukaryotes (2008), Biochemistry, 73, 346-352.
[Berdis 2009] Berdis, A. Mechanisms of DNA polymerases (2009), Chem. Rev., 109, 2862-2879.
[Palud 2008] Palud, A.; Villani, G.; LHaridon, S.; Querellou, J.; Raffin, J.P.; Henneke, G. Intrinsic properties of the two replicative DNA polymerases of Pyrococcus abyssi in replicating abasic sites: possible role in DNA damage tolerance? (2008), Mol. Microbiol., 70, 746-761.
[Yasukawa 2012] Yasukawa, K.; Konishi, A.; Shinomura, M.; Nagaoka, E.; Fujiwara, S. Kinetic analysis of reverse transcriptase activity of bacterial family A DNA polymerases (2012), Biochem. Biophys. Res. Commun., 427, 654-658.
[Caglayan 2012] Caglayan, M.; Bilgin, N. Temperature dependence of accuracy of DNA polymerase I from Geobacillus anatolicus (2012), Biochimie, 94, 1968-1973.
[Gueguen 2001] Gueguen, Y.; Rolland, J.L.; Lecompte, O.; Azam, P.; Le Romancer, G.; Flament, D.; Raffin, J.P.; Dietrich, J. Characterization of two DNA polymerases from the hyperthermophilic euryarchaeon Pyrococcus abyssi (2001), Eur. J. Biochem., 268, 5961-5969.
[Dietrich 2002] Dietrich, J.; Schmitt, P.; Zieger, M.; Preve, B.; Rolland, J.L.; Chaabihi, H.; Gueguen, Y. PCR performance of the highly thermostable proof-reading B-type DNA polymerase from Pyrococcus abyssi (2002), FEMS Microbiol. Lett., 217, 89-94.
[Hashimoto 1999] Hashimoto, H.; Matsumoto, T.; Nishioka, M.; Yuasa, T.; Takeuchi, S.; Inoue, T.; Fujiwara, S.; Takagi, M.; Imanaka, T.; Kai, Y. Crystallographic studies on a family B DNA polymerase from hyperthermophilic archaeon Pyrococcus kodakaraensis strain KOD1 (1999), J. Biochem., 125, 983-986.
[Sano 2012] Sano, S.; Yamada, Y.; Shinkawa, T.; Kato, S.; Okada, T.; Higashibata, H.; Fujiwara, S. Mutations to create thermostable reverse transcriptase with bacterial family A DNA polymerase from Thermotoga petrophila K4 (2012), J. Biosci. Bioeng., 113, 315-321.
[Hashimoto 2001] Hashimoto, H.; Nishioka, M.; Fujiwara, S.; Takagi, M.; Imanaka, T.; Inoue, T.; Kai, Y. Crystal structure of DNA polymerase from hyperthermophilic archaeon Pyrococcus kodakaraensis KOD1 (2001), J. Mol. Biol., 306, 469-477.
[Henneke 2005] Henneke, G.; Flament, D.; Huebscher, U.; Querellou, J.; Raffin, J.P. The hyperthermophilic euryarchaeota Pyrococcus abyssi likely requires the two DNA polymerases D and B for DNA replication (2005), J. Mol. Biol., 350, 53-64.
[Rouillon 2007] Rouillon, C.; Henneke, G.; Flament, D.; Querellou, J.; Raffin, J.P. DNA polymerase switching on homotrimeric PCNA at the replication fork of the euryarchaea Pyrococcus abyssi (2007), J. Mol. Biol., 369, 343-355.
[Castrec 2010] Castrec, B.; Laurent, S.; Henneke, G.; Flament, D.; Raffin, J.P. The glycine-rich motif of Pyrococcus abyssi DNA polymerase D is critical for protein stability (2010), J. Mol. Biol., 396, 840-848.
[Nishioka 2001] Nishioka, M.; Mizuguchi, H.; Fujiwara, S.; Komatsubara, S.; Kitabayashi, M.; Uemura, H.; Takagi, M.; Imanaka, T. Long and accurate PCR with a mixture of KOD DNA polymerase and its exonuclease deficient mutant enzyme (2001), J. Biotechnol., 88, 141-149.
[Castillo-Lizardo 2014] Castillo-Lizardo, M.; Henneke, G.; Viguera, E. Replication slippage of the thermophilic DNA polymerases B and D from the Euryarchaeota Pyrococcus abyssi (2014), Front. Microbiol., 5, 403.
[Cahova 2016] Cahova, H.; Panattoni, A.; Kielkowski, P.; Fanfrlik, J.; Hocek, M. 5-Substituted pyrimidine and 7-substituted 7-deazapurine dNTPs as substrates for DNA polymerases in competitive primer extension in the presence of natural dNTPs (2016), ACS Chem. Biol., 11, 3165-3171 .
[Yamashita 2017] Yamashita, M.; Xu, J.; Morokuma, D.; Hirata, K.; Hino, M.; Mon, H.; Takahashi, M.; Hamdan, S.; Sakashita, K.; Iiyama, K.; Banno, Y.; Kusakabe, T.; Lee, J. Characterization of recombinant Thermococcus kodakaraensis (KOD) DNA polymerases produced using silkworm-baculovirus expression vector system (2017), Mol. Biotechnol., 59, 221-233 .
[Burke 2018] Burke, C.R.; Luptak, A. DNA synthesis from diphosphate substrates by DNA polymerases (2018), Proc. Natl. Acad. Sci. USA, 115, 980-985 .